Organism: Mammalia
Source: CORUM 5.0

Subunits:
1. JUN
2. Nr3c1

Complex: JUN-Nr3c1 complex